MNXR171886: reaction in the MetaNetX namespace

Reaction: GDP (MNXM1103285) + H(+) (MNXM1) + methyl 8-{[alpha-L-Fuc-(1->2)-beta-D-Gal-(1->4)-[alpha-L-Fuc-(1->3)]-beta-D-GlcNAc]oxy}nonanoate (MNXM61734) = GDP-beta-L-fucose (MNXM1364176) + methyl 8-{[alpha-L-fucosyl-(1->2)-beta-D-galactosyl-(1->4)-N-acetyl-beta-D-glucosaminyl]oxy}nonanoate (MNXM748164)
Mass and charge balanced.
Compounds:
- GDP (MNXM1103285; chebi:58189), C10H12N5O11P2, charge -3, SMILES NC1=NC2=C(N=CN2[C@@H]2O[C@H](COP(=O)([O-])OP(=O)([O-])[O-])[C@@H](O)[C@H]2O)C(=O)N1
- H(+) (MNXM1; mnx:PROTON), H, charge 1, SMILES [H+]
- methyl 8-{[alpha-L-Fuc-(1->2)-beta-D-Gal-(1->4)-[alpha-L-Fuc-(1->3)]-beta-D-GlcNAc]oxy}nonanoate (MNXM61734; chebi:59047), C36H63NO21, charge 0, SMILES COC(=O)CCCCCCCCO[C@@H]1O[C@H](CO)[C@@H](O[C@@H]2O[C@H](CO)[C@H](O)[C@H](O)[C@H]2O[C@@H]2O[C@@H](C)[C@@H](O)[C@@H](O)[C@@H]2O)[C@H](O[C@@H]2O[C@@H](C)[C@@H](O)[C@@H](O)[C@@H]2O)[C@H]1NC(C)=O
- GDP-beta-L-fucose (MNXM1364176; chebi:57273), C16H23N5O15P2, charge -2, SMILES C[C@@H]1O[C@H](OP(=O)([O-])OP(=O)([O-])OC[C@H]2O[C@@H](N3C=NC4=C3N=C(N)NC4=O)[C@H](O)[C@@H]2O)[C@@H](O)[C@H](O)[C@@H]1O
- methyl 8-{[alpha-L-fucosyl-(1->2)-beta-D-galactosyl-(1->4)-N-acetyl-beta-D-glucosaminyl]oxy}nonanoate (MNXM748164; chebi:145936), C30H53NO17, charge 0, SMILES COC(=O)CCCCCCCCO[C@@H]1O[C@H](CO)[C@@H](O[C@@H]2O[C@H](CO)[C@H](O)[C@H](O)[C@H]2O[C@@H]2O[C@@H](C)[C@@H](O)[C@@H](O)[C@@H]2O)[C@H](O)[C@H]1NC(C)=O

The same reaction in each source database:
- Rhea 62832: methyl 8-{[alpha-L-fucosyl-(1->2)-beta-D-galactosyl-(1->4)-N-acetyl-beta-D-glucosaminyl]oxy}nonanoate + GDP-beta-L-fucose = methyl 8-{[alpha-L-Fuc-(1->2)-beta-D-Gal-(1->4)-[alpha-L-Fuc-(1->3)]-beta-D-GlcNAc]oxy}nonanoate + GDP + H(+)
